5 reactions in ModelSEED biochemistry, ordered through shared intermediates.

1. NADPH + H+ + 2 Farnesyldiphosphate => NADP + 2 PPi + Supraene
  squalene synthase, rxn04147; EC 2.5.1.21
2. NADPH + O2 + H+ + Supraene => H2O + NADP + Squalene 2,3-oxide
  squalene,NADPH:oxygen oxidoreductase (2,3-epoxidizing), rxn02063; EC 1.14.13.132, 1.14.99.7
3. H+ + 2 Farnesyldiphosphate + NADH-P-OR-NOP <=> 2 PPi + Supraene + NAD-P-OR-NOP
  squalene synthase, rxn23431; EC 2.5.1.21
4. O2 + Supraene + Reduced flavin <=> H2O + Flavin
  unnamed reaction, rxn48558; EC 1.14.14.17
5. NADH + H+ + 2 Farnesyldiphosphate => NAD + 2 PPi + Supraene
  squalene synthase, rxn37182; EC 2.5.1.21

Name of this MetaCyc pathway: epoxysqualene biosynthesis
Classes: Ergosterol Biosynthesis; Triterpenoid Biosynthesis; Sterol Biosynthesis; Terpenoid Biosynthesis; Fatty Acid and Lipid Biosynthesis; Secondary Metabolite Biosynthesis
Contained in: superpathway of ergosterol biosynthesis II; cholesterol biosynthesis III (via desmosterol); cholesterol biosynthesis II (via 24,25-dihydrolanosterol); cholesterol biosynthesis I; plant sterol biosynthesis; superpathway of ergosterol biosynthesis I; superpathway of cholesterol biosynthesis